# cytochrome P450 family 4 subfamily F11
KEGG ortholog K17729
Symbol: CYP4F11
EC: 1.14.14.1, 1.14.14.78

Functional classification
* KEGG Orthology (KO) > Brite Hierarchies > Protein families: metabolism > Cytochrome P450
* Enzymes > 1. Oxidoreductases > 1.14  Acting on paired donors, with incorporation or reduction of molecular oxygen > 1.14.14  With reduced flavin or flavoprotein as one donor, and incorporation of one atom of oxygen into the other donor > 1.14.14.1  unspecific monooxygenase
* Enzymes > 1. Oxidoreductases > 1.14  Acting on paired donors, with incorporation or reduction of molecular oxygen > 1.14.14  With reduced flavin or flavoprotein as one donor, and incorporation of one atom of oxygen into the other donor > 1.14.14.78  phylloquinone omega-hydroxylase
* Cytochrome P450 > Cytochrome P450, animal type > CYP4 family

Genes in model organisms
* Homo sapiens (human): CYP4F11

References
* Cui X et al. A novel human cytochrome P450 4F isoform (CYP4F11): cDNA cloning, expression, and genomic structural characterization. Genomics 68:161-6 (2000) doi:10.1006/geno.2000.6276
* Edson KZ et al. Cytochrome P450-dependent catabolism of vitamin K: omega-hydroxylation catalyzed by human CYP4F2 and CYP4F11. Biochemistry 52:8276-85 (2013) doi:10.1021/bi401208m
